Koduru2022 - Lactobacillus casei LC5 (BioModels MODEL2210190003): Alternate carbon metabolism
Organism: Lacticaseibacillus casei
72 reactions and 85 genes.

- N-Acetylmuramic acid 6-phosphate + H2O ⇌ N-Acetyl-D-glucosamine 6-phosphate + 2 H+ + D-Lactate in the cytosol. N-acetylmuramic acid 6-phosphate etherase (EC 4.2.1.126), encoded by COBRAProtein46 [BGL52_RS14670].
- N-Acetyl-D-glucosamine 6-phosphate + H2O → Acetate + D-Glucosamine 6-phosphate in the cytosol. N-acetylglucosamine-6-phosphate deacetylase (EC 3.5.1.25), encoded by COBRAProtein77 [BGL52_RS09360] or COBRAProtein76 [BGL52_RS01565].
- D-Glucosamine 6-phosphate + H2O → D-Fructose 6-phosphate + Ammonium in the cytosol. glucosamine-6-phosphate deaminase (EC 3.5.99.6), encoded by COBRAProtein226 [BGL52_RS15335].
- D-Fructose 6-phosphate + L-Glutamine → D-Glucosamine 6-phosphate + L-Glutamate in the cytosol. glutamine-fructose-6-phosphate transaminase (EC 2.6.1.16), encoded by COBRAProtein249 [BGL52_RS05115] or COBRAProtein250 [BGL52_RS10120].
- D-Glucosamine 1-phosphate ⇌ D-Glucosamine 6-phosphate in the cytosol. phosphoglucosamine mutase (EC 5.4.2.10), encoded by COBRAProtein405 [BGL52_RS05110].
- Gly glu L + H2O ⇌ L-Glutamate + Glycine in the cytosol. methionyl aminopeptidase (EC 3.4.11.18), encoded by COBRAProtein354 [BGL52_RS05470].
- Gly asp L + H2O ⇌ L-Aspartate + Glycine in the cytosol. methionyl aminopeptidase (EC 3.4.11.18), encoded by COBRAProtein354 [BGL52_RS05470].
- D-Mannitol 1-phosphate + Nicotinamide adenine dinucleotide ⇌ D-Fructose 6-phosphate + H+ + Nicotinamide adenine dinucleotide - reduced in the cytosol. mannitol-1-phosphate 5-dehydrogenase (EC 1.1.1.17), encoded by COBRAProtein343 [BGL52_RS15315].
- D-Mannose 6-phosphate ⇌ D-Fructose 6-phosphate in the cytosol. mannose-6-phosphate isomerase (EC 5.3.1.8), encoded by COBRAProtein350 [BGL52_RS01550].
- Nicotinamide adenine dinucleotide + D-Sorbitol 6-phosphate ⇌ D-Fructose 6-phosphate + H+ + Nicotinamide adenine dinucleotide - reduced in the cytosol. sorbitol-6-phosphate dehydrogenase (EC 1.1.1.140), encoded by COBRAProtein662 [BGL52_RS14300].
- Arabino-3-hexulose-6-P ⇌ D-Fructose 6-phosphate in the cytosol. 6-phospho-3-hexuloisomerase (EC 5.3.1.27), encoded by COBRAProtein577 [BGL52_RS14795] or COBRAProtein666 [BGL52_RS14800].
- N-Acetyl-D-muramoyl-L-alanine + H2O → N-Acetyl-D-muramoate + L-Alanine in the cytosol. N-acetylmuramoyl-L-alanine amidase (EC 3.5.1.28), encoded by COBRAProtein90 [BGL52_RS07940].
- L-Arabinose ⇌ L-Ribulose in the cytosol. L-arabinose isomerase (EC 5.3.1.4), encoded by COBRAProtein94 [BGL52_RS09140] or COBRAProtein95 [BGL52_RS14060].
- Dihydroxyacetone + Phosphoenolpyruvate → Dihydroxyacetone phosphate + Pyruvate in the cytosol. Dihydroxyacetone phosphotransferase (EC 2.7.1.121), encoded by (COBRAProtein170 [BGL52_RS02355] and COBRAProtein169 [BGL52_RS02350] and COBRAProtein42 [BGL52_RS09150] and COBRAProtein41 [BGL52_RS09145]) or (COBRAProtein171 [BGL52_RS02360] and COBRAProtein170 [BGL52_RS02355] and COBRAProtein169 [BGL52_RS02350] and COBRAProtein42 [BGL52_RS09150] and COBRAProtein41 [BGL52_RS09145]).
- D-Fructose 1-phosphate ⇌ Dihydroxyacetone phosphate + D-Glyceraldehyde in the cytosol. D Fructose 1 phosphate D glyceraldehyde 3 phosphate lyase (EC 4.1.2.13), encoded by COBRAProtein199 [BGL52_RS02410] or COBRAProtein600 [BGL52_RS13835] or COBRAProtein599 [BGL52_RS10240].
- Xylulose 1-phosphate ⇌ Dihydroxyacetone phosphate + Glycolaldehyde + 3 H+ in the cytosol. L xylulose 1 phosphate glycolaldehyde lyase glycerone phosphate forming, encoded by COBRAProtein657 [BGL52_RS00900].
- 2-Deoxy-D-ribose 5-phosphate → Acetaldehyde + Glyceraldehyde 3-phosphate in the cytosol. deoxyribose-phosphate aldolase (EC 4.1.2.4), encoded by COBRAProtein188 [BGL52_RS01445].
- H2O + Lactose → D-Galactose + D-Glucose in the cytosol. lactase (EC 3.2.1.23), encoded by COBRAProtein333 [BGL52_RS13805] or COBRAProtein332 [BGL52_RS01570].
- D-Galactose ⇌ alpha-D galactose in the cytosol. aldose 1-epimerase (EC 5.1.3.3), encoded by COBRAProtein230 [BGL52_RS07360] or COBRAProtein231 [BGL52_RS09270].
- alpha-D galactose + ATP → ADP + alpha-D-Galactose 1-phosphate + H+ in the cytosol. galactokinase (EC 2.7.1.6), encoded by COBRAProtein229 [BGL52_RS02965].
- alpha-D-Galactose 1-phosphate + H+ + UTP ⇌ Diphosphate + UDPgalactose in the cytosol. galactose-1-phosphate uridylyltransferase (EC 2.7.7.10), encoded by COBRAProtein238 [BGL52_RS02975].
- UDPglucose ⇌ UDPgalactose in the cytosol. UDPglucose 4-epimerase (EC 5.1.3.2), encoded by COBRAProtein520 [BGL52_RS10110] or COBRAProtein519 [BGL52_RS02970].
- alpha-D-Galactose 1-phosphate + UDPglucose ⇌ D-Glucose 1-phosphate + UDPgalactose in the cytosol. UDPglucose--hexose-1-phosphate uridylyltransferase (EC 2.7.7.12), encoded by COBRAProtein238 [BGL52_RS02975] or COBRAProtein238 [BGL52_RS02975].
- D-Glucose 1-phosphate + H+ + UTP ⇌ Diphosphate + UDPglucose in the cytosol. UTP-glucose-1-phosphate uridylyltransferase (EC 2.7.7.9), encoded by COBRAProtein245 [BGL52_RS05500].
- UDPgalactose → UDP-D-galacto-1,4-furanose in the cytosol. UDPgalactopyranose mutase (EC 5.4.99.9), encoded by COBRAProtein684 [BGL52_RS05605].
- ATP + D-Tagatose-6-phosphate → ADP + H+ + D-Tagatose-1,6-biphosphate in the cytosol. Phosphofructokinase (EC 2.7.1.11), encoded by COBRAProtein402 [BGL52_RS03035].
- D-Tagatose-1,6-biphosphate → Dihydroxyacetone phosphate + Glyceraldehyde 3-phosphate in the cytosol. Tagatose-bisphosphate aldolase (EC 4.1.2.40), encoded by COBRAProtein609 [BGL52_RS03045] or COBRAProtein610 [BGL52_RS13250] or COBRAProtein608 [BGL52_RS01910].
- D-Mannose 1-phosphate ⇌ D-Mannose 6-phosphate in the cytosol. phosphomannomutase (EC 5.4.2.8), encoded by COBRAProtein421 [BGL52_RS04810].
- H2O + Raffinose → D-Galactose + Sucrose in the cytosol. Raffinose galactohydrolase (EC 3.2.1.22), encoded by COBRAProtein237 [BGL52_RS10450].
- H+ + Nicotinamide adenine dinucleotide phosphate - reduced + UDP-N-acetyl-3-O-(1-carboxyvinyl)-D-glucosamine → Nicotinamide adenine dinucleotide phosphate + UDP-N-acetylmuramate in the cytosol. UDP-N-acetylenolpyruvoylglucosamine reductase (EC 1.1.1.158), encoded by COBRAProtein515 [BGL52_RS05040].
- H2O + xyloside → D-Xylose in the cytosol. alpha-xylosidase YicI (EC 3.2.1.177), encoded by COBRAProtein537 [BGL52_RS02220] or COBRAProtein536 [BGL52_RS00265].
- D-Xylose ⇌ D-Xylulose in the cytosol. xylose isomerase (EC 5.3.1.5), encoded by COBRAProtein640 [BGL52_RS05740].
- ATP + D-Xylulose → ADP + H+ + D-Xylulose 5-phosphate in the cytosol. xylulokinase (EC 2.7.1.17), encoded by COBRAProtein298 [BGL52_RS01265] or COBRAProtein654 [BGL52_RS01940].
- L-Ribulose 5-phosphate ⇌ D-Xylulose 5-phosphate in the cytosol. L-ribulose-phosphate 4-epimerase (EC 5.1.3.4), encoded by COBRAProtein660 [BGL52_RS14415].
- Epimelibiose + H2O → D-Galactose + D-Mannose in the cytosol. Epimelibiose galactohydrolase (EC 3.2.1.22), encoded by COBRAProtein237 [BGL52_RS10450].
- 1 alpha D Galactosyl myo inositol + H2O → D-Galactose + myo-Inositol in the cytosol. 1-alpha-D-Galactosyl-myo-inositol galactohydrolase (EC 3.2.1.22), encoded by COBRAProtein237 [BGL52_RS10450].
- myo-Inositol + Nicotinamide adenine dinucleotide → 2-Inosose + H+ + Nicotinamide adenine dinucleotide - reduced in the cytosol. inositol 2-dehydrogenase (EC 1.1.1.18), encoded by COBRAProtein330 [BGL52_RS01220] or COBRAProtein329 [BGL52_RS01215].
- 2-Inosose → D-2,3-Diketo 4-deoxy-epi-inositol + H2O in the cytosol. Inosose dehydratase (EC 4.2.1.44), encoded by COBRAProtein605 [BGL52_RS01225].
- D-2,3-Diketo 4-deoxy-epi-inositol + H2O → 2-Deoxy-5-keto-D-gluconic acid + H+ in the cytosol. D-2,3-Diketo 4-deoxy-epi-inositol dehydratase (EC 4.2.1.44), encoded by COBRAProtein607 [BGL52_RS14015] and COBRAProtein606 [BGL52_RS01200].
- Galactosylglycerol + H2O → D-Galactose + Glycerol in the cytosol. Galactosylglycerol galactohydrolase (EC 3.2.1.22), encoded by COBRAProtein237 [BGL52_RS10450].
- L-Arabinose + H+ + Nicotinamide adenine dinucleotide phosphate - reduced ⇌ L Arabinitol + Nicotinamide adenine dinucleotide phosphate in the cytosol. L Arabitol NADP 1 oxidoreductase (EC 1.1.1.21), encoded by COBRAProtein592 [BGL52_RS01180].
- ATP + Dihydroxyacetone → ADP + Dihydroxyacetone phosphate + 2 H+ in the cytosol. Dihydroxyacetone kinase (EC 2.7.1.29), encoded by COBRAProtein597 [BGL52_RS08355].
- 2,5-diketo-D-gluconate + H+ + Nicotinamide adenine dinucleotide phosphate - reduced → 2-Dehydro-L-gulonate + Nicotinamide adenine dinucleotide phosphate in the cytosol. 2,5-didehydrogluconate reductase (EC 1.1.1.274), encoded by COBRAProtein598 [BGL52_RS03495].
- H2O + Mannotriose (beta-1,4) → D-Galactose + 11 H+ + Melibiose in the cytosol. R05549 (EC 3.2.1.22), encoded by COBRAProtein237 [BGL52_RS10450].
- H2O + Melibiose → D-Galactose + D-Glucose in the cytosol. a-galactosidase (melibiose) (EC 3.2.1.22), encoded by COBRAProtein237 [BGL52_RS10450] or COBRAProtein236 [BGL52_RS08065] or COBRAProtein234 [BGL52_RS02960] or COBRAProtein234 [BGL52_RS02960] or COBRAProtein235 [BGL52_RS05210] or COBRAProtein232 [BGL52_RS00950] or COBRAProtein233 [BGL52_RS01255].
- D-Tagatose-6-phosphate ⇌ D-Galactose 6-phosphate in the cytosol. Galactose-6-phosphate isomerase (EC 5.3.1.26), encoded by (COBRAProtein614 [BGL52_RS03055] and COBRAProtein613 [BGL52_RS03050]) or COBRAProtein611 [BGL52_RS02755] or COBRAProtein612 [BGL52_RS02760].
- alpha-D-Ribose 1-phosphate ⇌ alpha-D-Ribose 5-phosphate in the cytosol. phosphopentomutase (EC 5.4.2.7), encoded by COBRAProtein616 [BGL52_RS01450].
- Chtn c + 2 H2O → 3 N-Acetyl-D-glucosamine in the unknownCompartment2. chitinase, extracellular (EC 3.2.1.14), encoded by COBRAProtein619 [BGL52_RS05385] or COBRAProtein620 [BGL52_RS05680] or COBRAProtein621 [BGL52_RS10065] or COBRAProtein621 [BGL52_RS10065] or COBRAProtein618 [BGL52_RS02165].
- 2-Methyl-3-oxopropanoate + Coenzyme A + Nicotinamide adenine dinucleotide → CO2 + Nicotinamide adenine dinucleotide - reduced + Propanoyl-CoA in the cytosol. Methylmalonate semialdehyde dehydrogenase (EC 1.2.1.27), encoded by COBRAProtein622 [BGL52_RS01195].
- L-fuculose ⇌ L-Fucose in the cytosol. L-fucose isomerase (EC 5.3.1.3), no gene assigned.
- D-Galactonate ⇌ 2-Dehydro-3-deoxy-D-galactonate + H2O in the cytosol. Galactonate dehydratase (EC 4.2.1.6), encoded by COBRAProtein623 [BGL52_RS02300].
- N-Acetyl-D-mannosamine + ATP → N-Acetyl-D-mannosamine 6-phosphate + ADP + H+ in the cytosol. N-acetyl-D-mannosamine kinase (EC 2.7.1.60), encoded by COBRAProtein631 [BGL52_RS13810].
- N-Acetyl-D-mannosamine 6-phosphate → N-Acetyl-D-glucosamine 6-phosphate in the cytosol. N-acetylmannosamine 6-phoshpate epimerase (EC 5.1.3.9), encoded by COBRAProtein91 [BGL52_RS09255].
- L-Iditol + Nicotinamide adenine dinucleotide ⇌ H+ + Nicotinamide adenine dinucleotide - reduced + L-Sorbose in the cytosol. L-iditol 2-dehydrogenase, encoded by COBRAProtein636 [BGL52_RS14420].
- Nicotinamide adenine dinucleotide + D-Sorbitol → D-Fructose + H+ + Nicotinamide adenine dinucleotide - reduced in the cytosol. D-sorbitol dehydrogenase, encoded by COBRAProtein636 [BGL52_RS14420].
- D-Fructose + H+ + Nicotinamide adenine dinucleotide - reduced → D-Mannitol + Nicotinamide adenine dinucleotide in the cytosol. Mannitol dehydrogenase, encoded by COBRAProtein636 [BGL52_RS14420].
- Nicotinamide adenine dinucleotide + L-Sorbitol → H+ + Nicotinamide adenine dinucleotide - reduced + L-Sorbose in the cytosol. L-sorbitol dehydrogenase (L-sorbose-producing) (EC 1.1.1.14), encoded by COBRAProtein636 [BGL52_RS14420].
- L-ascorbate-6-phosphate + H2O → 3-keto-L-gulonate-6-phosphate in the cytosol. L-ascorbate 6-phosphate lactonase (EC 3.1.1, 3.1.1.-), encoded by COBRAProtein664 [BGL52_RS14350].
- 2-Deoxy-D-gluconate + Nicotinamide adenine dinucleotide ⇌ 3-Dehydro-2-deoxy-D-gluconate + H+ + Nicotinamide adenine dinucleotide - reduced in the cytosol. 2-deoxy-D-gluconate 3-dehydrogenase (EC 1.1.1.125), encoded by COBRAProtein665 [BGL52_RS14020].
- Arabino-3-hexulose-6-P ⇌ Formaldehyde + D-Ribulose 5-phosphate in the cytosol. 3-hexulose-6-phosphate synthase (EC 4.1.2.43), encoded by COBRAProtein577 [BGL52_RS14795].
- chitobiose + H2O ⇌ 2 N-Acetyl-D-glucosamine in the cytosol. chitobiose N-acetylglucosaminohydrolase, encoded by COBRAProtein670 [BGL52_RS05340].
- N-Acetyl-D-glucosamine + ATP → N-Acetyl-D-glucosamine 6-phosphate + ADP + H+ in the cytosol. N-acetylglucosamine kinase (EC 2.7.1.59), encoded by COBRAProtein46 [BGL52_RS14670].
- 2-Deoxy-5-keto-D-gluconic acid 6-phosphate → Dihydroxyacetone phosphate + Malonate semialdehyde in the cytosol. 2-Deoxy-5-keto-D-gluconate 6-phosphate aldolase (EC 4.1.2.29), encoded by COBRAProtein624 [BGL52_RS00200].
- Coenzyme A + Malonate semialdehyde + Nicotinamide adenine dinucleotide → Acetyl-CoA + CO2 + Nicotinamide adenine dinucleotide - reduced in the cytosol. Methylmalonate-semialdehyde dehydrogenase (malonic semialdehyde) (EC 1.2.1, 1.2.1.18, 1.2.1.27), encoded by COBRAProtein622 [BGL52_RS01195].
- Acetyl-CoA + D-Glucosamine 1-phosphate → N-Acetyl-D-glucosamine 1-phosphate + Coenzyme A + H+ in the cytosol. glucosamine-1-phosphate N-acetyltransferase (EC 2.3.1.157), encoded by COBRAProtein222 [BGL52_RS13180].
- N-Acetyl-D-glucosamine 1-phosphate + H+ + UTP → Diphosphate + UDP-N-acetyl-D-glucosamine in the cytosol. UDP-N-acetylglucosamine diphosphorylase (EC 2.7.7.23), encoded by COBRAProtein222 [BGL52_RS13180].
- UDP-N-acetyl-D-glucosamine ⇌ UDP-N-acetyl-D-mannosamine in the cytosol. UDP-N-acetylglucosamine 2-epimerase (EC 5.1.3.14), encoded by COBRAProtein510 [BGL52_RS10085].
- UDP-N-acetyl-D-glucosamine ⇌ UDP-N-acetyl-D-galactosamine in the cytosol. UDP N acetyl D glucosamine 4 epimerase (EC 5.1.3.7), encoded by COBRAProtein519 [BGL52_RS02970].
- Acetyl-CoA + Maltose → Acetyl-maltose + Coenzyme A in the cytosol. maltose O-acetyltransferase (EC 2.3.1.79), encoded by COBRAProtein348 [BGL52_RS14485].
- D-Glucuronate ⇌ D-Fructuronate in the cytosol. glucuronate isomerase D glucuronate (EC 5.3.1.12), encoded by COBRAProtein675 [BGL52_RS00210].
- D-Mannonate + Nicotinamide adenine dinucleotide ⇌ D-Fructuronate + H+ + Nicotinamide adenine dinucleotide - reduced in the cytosol. Mannonate oxidoreductase (EC 1.1.1.57), encoded by COBRAProtein680 [BGL52_RS00220].
- D-Galacturonate ⇌ D-Tagaturonate in the cytosol. glucuronate isomerase D galacturonate (EC 5.3.1.12), encoded by COBRAProtein675 [BGL52_RS00210].

Genes: COBRAProtein46, COBRAProtein77, COBRAProtein76, COBRAProtein90, COBRAProtein91, COBRAProtein94, COBRAProtein95, COBRAProtein170, COBRAProtein169, COBRAProtein42, COBRAProtein41, COBRAProtein171, COBRAProtein188, COBRAProtein222, COBRAProtein226, COBRAProtein229, COBRAProtein230, COBRAProtein231, COBRAProtein237, COBRAProtein236, COBRAProtein234, COBRAProtein235, COBRAProtein232, COBRAProtein233, COBRAProtein238, COBRAProtein245, COBRAProtein249, COBRAProtein250, COBRAProtein330, COBRAProtein329, COBRAProtein333, COBRAProtein332, COBRAProtein343, COBRAProtein348, COBRAProtein350, COBRAProtein354, COBRAProtein402, COBRAProtein405, COBRAProtein421, COBRAProtein510, COBRAProtein515, COBRAProtein520, COBRAProtein519, COBRAProtein537, COBRAProtein536, COBRAProtein592, COBRAProtein597, COBRAProtein598, COBRAProtein199, COBRAProtein600, COBRAProtein599, COBRAProtein605, COBRAProtein607, COBRAProtein606, COBRAProtein609, COBRAProtein610, COBRAProtein608, COBRAProtein614, COBRAProtein613, COBRAProtein611, COBRAProtein612, COBRAProtein616, COBRAProtein619, COBRAProtein620, COBRAProtein621, COBRAProtein618, COBRAProtein622, COBRAProtein623, COBRAProtein631, COBRAProtein636, COBRAProtein640, COBRAProtein298, COBRAProtein654, COBRAProtein660, COBRAProtein662, COBRAProtein657, COBRAProtein664, COBRAProtein665, COBRAProtein577, COBRAProtein666, COBRAProtein670, COBRAProtein624, COBRAProtein675, COBRAProtein680, COBRAProtein684